RBM39: innate immunity interactions
Curated in InnateDB. Organism: Homo sapiens.

- EEB physically associates with RBM39 (physical association). anti bait coimmunoprecipitation, epithelial cell, prostate gland, PMID 24457600
- RNF2 (RING1B) physically associates with RBM39 (physical association). anti bait coimmunoprecipitation, epithelial cell, prostate gland, PMID 24457600